Reaction: Enzyme-inhibitor complex = IDH1 + dasatinib (anhydrous)
Not balanced or not checked.
Compounds:
- Enzyme-inhibitor complex (MNXM1099741; sabiorkM:30233)
- IDH1 (MNXM1100238; sabiorkM:31254)
- dasatinib (anhydrous) (MNXM507546; chebi:49375), C22H26ClN7O2S, charge 0, SMILES CC1=CC=CC(Cl)=C1NC(=O)C1=CN=C(NC2=CC(N3CCN(CCO)CC3)=NC(C)=N2)S1

The same reaction in each source database:
- SABIO-RK: IDH1 + Dasatinib = Enzyme-inhibitor complex

Names: isocitrate dehydrogenase (NADP(+))
EC numbers: 1.1.1.42 (isocitrate dehydrogenase (NADP(+)))
Source identifiers: SABIO-RK 15178
MetaNetX MNXR172946
